Transport, extracellular in Pseudomonas aeruginosa PAO1
Subsystem of Published model iMO1056, a genome-scale metabolic model of Pseudomonas aeruginosa PAO1. It holds 15 reactions and 20 genes.
The model file names no subsystems; reactions are grouped by the subsystem or pathway that their identifiers have in BiGG, VMH, KEGG or MetaCyc, so a group may be only a fragment of its pathway.

- L-Aspartate [extracellular] + H+ [extracellular] <=> L-Aspartate [cytosol] + H+ [cytosol]. L-aspartate transport in via proton symport, encoded by gltP [PA5479].
- Choline [extracellular] + H+ [extracellular] => Choline [cytosol] + H+ [cytosol]. choline transport in via proton symport, encoded by PA5291 or betT1 [PA5375] or PA3933.
- CO2 [extracellular] <=> CO2 [cytosol]. CO2 transport out via diffusion, no gene assigned.
- Co2+ [cytosol] + H+ [extracellular] => Co2+ [extracellular] + H+ [cytosol]. cobalt transport out via antiport, encoded by czcA [PA2520] and czcB [PA2521] and czcC [PA2522].
- Glycolaldehyde [extracellular] <=> Glycolaldehyde [cytosol]. Glycoaldehydye reversible transport, no gene assigned.
- L-Glutamate [extracellular] + H+ [extracellular] => L-Glutamate [cytosol] + H+ [cytosol]. L-glutamate transport in via proton symport, encoded by gltS [PA3176].
- L-Glutamate [extracellular] + H+ [extracellular] <=> L-Glutamate [cytosol] + H+ [cytosol]. L-glutamate transport in/out via proton symporter, encoded by gltP [PA5479].
- H+ [extracellular] + L-Isoleucine [extracellular] => H+ [cytosol] + L-Isoleucine [cytosol]. L-isoleucine transport in via proton symport, encoded by braZ [PA1971].
- H+ [extracellular] + L-Malate [extracellular] => H+ [cytosol] + L-Malate [cytosol]. L-malate transport in via proton symport, encoded by (PA0886 and PA0884 and PA0885) or dctA [PA1183] or (PA5169 and PA5167 and PA5168) or PA0119.
- N2 [cytosol] <=> N2 [extracellular]. nitrogen transport diffusion, no gene assigned.
- Ammonium [extracellular] <=> Ammonium [cytosol]. ammonium transport via diffusion, encoded by amtB [PA5287] or PA3039 or amtB [PA5287].
- O2 [extracellular] <=> O2 [cytosol]. O2 transport in via diffusion, no gene assigned.
- H+ [extracellular] + Pyruvate [extracellular] <=> H+ [cytosol] + Pyruvate [cytosol]. pyruvate reversible transport via proton symport, no gene assigned.
- 2 H+ [extracellular] + Succinate [extracellular] => 2 H+ [cytosol] + Succinate [cytosol]. succinate transport via proton symport (2 H), encoded by (PA0886 and PA0884 and PA0885) or (PA5169 and PA5167 and PA5168).
- 2 H+ [extracellular] + Urea [extracellular] <=> 2 H+ [cytosol] + Urea [cytosol]. urea reversible transport via proton symport (2 H+), encoded by PA1497.